MNXR193986: reaction in the MetaNetX namespace

Reaction: N-(8,9-epoxy-5Z,11Z,14Z-eicosatrienoyl)-ethanolamine + an oxidized flavin + H2O = a reduced flavin + O2 + N-(5Z,8Z,11Z,14Z-eicosatetraenoyl)-ethanolamine
Not balanced or not checked.
Compounds:
- N-(8,9-epoxy-5Z,11Z,14Z-eicosatrienoyl)-ethanolamine (MNXM31958; chebi:136989), C22H37NO3, charge 0, SMILES CCCCC/C=C\C/C=C\CC1OC1C/C=C\CCCC(=O)NCCO
- an oxidized flavin (MNXM729100; chebi:60531), C12H8N4O2*, charge -1, SMILES [*]N1C2=CC(C)=C(C)C=C2N=C2C(=O)[N-]C(=O)N=C21
- H2O (WATER; mnx:WATER), H2O, charge 0, SMILES [H]O[H]
- a reduced flavin (MNXM728238; chebi:62787), C12H11N4O2*, charge 0, SMILES [*]N1C2=CC(C)=C(C)C=C2NC2=C1NC(=O)NC2=O
- O2 (MNXM735438; chebi:15379), O2, charge 0, SMILES O=O
- N-(5Z,8Z,11Z,14Z-eicosatetraenoyl)-ethanolamine (MNXM737355; chebi:2700), C22H37NO2, charge 0, SMILES CCCCC/C=C\C/C=C\C/C=C\C/C=C\CCCC(=O)NCCO
EC numbers: 1.14.14

The same reaction in each source database:
- MetaCyc RXN66-662: anandamide + dioxygen + a reduced [NADPH-hemoprotein reductase] => N-[(5Z,11Z,14Z)-8,9-epoxyicosatrienoyl]ethanolamine + H2O + an oxidized [NADPH-hemoprotein reductase]
